One subsystem of iB21_1397, a genome-scale metabolic model of Escherichia coli BL21(DE3): 192 reactions and 168 genes.

reaction | equation | compartment | EC | gene rule | PMID
3-hydroxycinnamate hydroxylase | 3-hydroxycinnamic acid + H+ + NADH + O2 → 2,3-dihydroxicinnamic acid + H2O + NAD+ | cytosol | 1.14.13.127 | mhpA [B21_00305] | -
2,3-dihydroxycinnamate 1,2-dioxygenase | 2,3-dihydroxicinnamic acid + O2 → H+ + 2-hydroxy-6-ketononatrienedioate | cytosol | 1.13.11.16 | mhpB [B21_00306] | -
2-hydroxy-6-ketononotrienedioate hydrolase | H2O + 2-hydroxy-6-ketononatrienedioate → Fumarate + H+ + 2-Oxopent-4-enoate | cytosol | 3.7.1.14 | mhpC [B21_00307] | -
2-oxopent-4-enoate hydratase | H2O + 2-Oxopent-4-enoate → 4-Hydroxy-2-oxopentanoate | cytosol | 4.2.1.80 | mhpD [B21_00308] | -
4-hydroxy-2-oxopentanoate aldolase | 4-Hydroxy-2-oxopentanoate → Acetaldehyde + Pyruvate | cytosol | 4.1.3.39, 4.1.2.n4 | mhpE [B21_00310] | -
Aldehyde dehydrogenase (acetaldehyde, NAD) | Acetaldehyde + H2O + NAD+ → Acetate + 2 H+ + NADH | cytosol | 1.2.1.3, 1.2.1.5 | puuC [B21_01288] | -
Aldehyde dehydrogenase (acetaldehyde, NADP) | Acetaldehyde + H2O + NADP+ → Acetate + 2 H+ + NADPH | cytosol | 1.2.1.4, 1.2.1.-, 1.2.1.5 | aldB [B21_03394] | -
2-dehydro-3-deoxy-6-phosphogalactonate aldolase | 2-Dehydro-3-deoxy-D-galactonate 6-phosphate ⇌ Glyceraldehyde 3-phosphate + Pyruvate | cytosol | 4.1.2.21, 4.1.2.55 | dgoA [B21_03520] | -
Tagatose-bisphosphate aldolase | D-Tagatose 1,6-biphosphate ⇌ Dihydroxyacetone phosphate + Glyceraldehyde 3-phosphate | cytosol | 4.1.2.40 | (kbaZ [B21_02948] and kbaY [B21_02955]) or (gatZ [B21_01987] and gatY [B21_01988]) | -
L-fuculose 1-phosphate aldolase | L-Fuculose 1-phosphate ⇌ Dihydroxyacetone phosphate + L-Lactaldehyde | cytosol | 4.1.2.17 | ygbL [B21_02553] or fucA | -
Glycerol-3-phosphate dehydrogenase (NADP) | Glycerol 3-phosphate + NADP+ ⇌ Dihydroxyacetone phosphate + H+ + NADPH | cytosol | 1.1.1.94 | gpsA [B21_03417] | -
Rhamnulose-1-phosphate aldolase | L-Rhamnulose 1-phosphate ⇌ Dihydroxyacetone phosphate + L-Lactaldehyde | cytosol | 4.1.2.19 | rhaD [B21_03737] | -
Lactaldehyde dehydrogenase | H2O + L-Lactaldehyde + NAD+ → 2 H+ + L-Lactate + NADH | cytosol | 1.2.1.22 | aldA [B21_01382] | -
Lacaldehyde reductase (S-propane-1,2-diol forming) | H+ + L-Lactaldehyde + NADH ⇌ (S)-Propane-1,2-diol + NAD+ | cytosol | 1.1.1.77 | fucO [B21_02606] | -
Methylisocitrate lyase | Methylisocitrate ⇌ Pyruvate + Succinate | cytosol | 4.1.3.30 | prpB [B21_00290] | -
Propanoyl-CoA: succinate CoA-transferase | Propanoyl-CoA + Succinate → Propionate (n-C3:0) + Succinyl-CoA | cytosol | 2.8.3.1 | scpC [B21_02714] | -
Acetate-CoA ligase (ADP-forming) | ATP + CoA + Propionate (n-C3:0) → ADP + Phosphate + Propanoyl-CoA | cytosol | 6.2.1.13 | acs [B21_03901] | -
2-methylcitrate synthase | H2O + Oxaloacetate + Propanoyl-CoA → 2-Methylcitrate + CoA + H+ | cytosol | 2.3.3.5 | prpC [B21_00291] | -
2-methylcitrate dehydratase | 2-Methylcitrate → Cis-2-Methylaconitate + H2O | cytosol | 4.2.1.79 | prpD [B21_00292] | -
2-methylisocitrate dehydratase | Cis-2-Methylaconitate + H2O ⇌ Methylisocitrate | cytosol | 4.2.1.99 | acnB [B21_00116] | -
Phosphate acetyltransferase | Phosphate + Propanoyl-CoA → CoA + Propanoyl phosphate | cytosol | 2.3.1.8, 2.3.1.222 | pta [B21_02182] | -
Propionate kinase | ADP + Propanoyl phosphate ⇌ ATP + Propionate (n-C3:0) | cytosol | 2.7.2.15 | tdcD [B21_02933] | -
Methylmalonyl-CoA mutase | Succinyl-CoA → (S)-Methylmalonyl-CoA | cytosol | - | scpA [B21_02711] | -
Methylmalonyl-CoA decarboxylase | H+ + (S)-Methylmalonyl-CoA → CO2 + Propanoyl-CoA | cytosol | 4.1.1.9, 4.1.1.41 | scpB [B21_02713] | -
Methylmalonyl-CoA mutase | Succinyl-CoA → (R)-Methylmalonyl-CoA | cytosol | 5.4.99.2 | scpA [B21_02711] | -
3-(3-hydroxy-phenyl)propionate hydroxylase | 3-(3-hydroxy-phenyl)propionate + H+ + NADH + O2 → 3-(2,3-Dihydroxyphenyl)propanoate + H2O + NAD+ | cytosol | 1.14.13.127 | mhpA [B21_00305] | -
2,3-dihydroxypheylpropionate 1,2-dioxygenase | 3-(2,3-Dihydroxyphenyl)propanoate + O2 → H+ + 2-Hydroxy-6-oxonona-2,4-diene-1,9-dioate | cytosol | 1.13.11.16 | mhpB [B21_00306] | -
2-hydroxy-6-ketonona-2,4-dienedioic acid hydrolase | H2O + 2-Hydroxy-6-oxonona-2,4-diene-1,9-dioate → H+ + 2-Oxopent-4-enoate + Succinate | cytosol | 3.7.1.14 | mhpC [B21_00307] | -
Alcohol dehydrogenase (glycerol) | D-Glyceraldehyde + H+ + NADH ⇌ Glycerol + NAD+ | cytosol | 1.1.1.72, 1.1.1.21 | frmA [B21_00314] | -
Glycerol dehydrogenase | Glycerol + NAD+ → Dihydroxyacetone + H+ + NADH | cytosol | 1.1.1.6 | gldA [B21_03780] | -
Dihydroxyacetone phosphotransferase | Dihydroxyacetone + Phosphoenolpyruvate → Dihydroxyacetone phosphate + Pyruvate | cytosol | 2.7.1.121 | dhaK [B21_01185] and dhaL [B21_01184] and dhaM [B21_01183] and ptsH [B21_02276] and ptsI [B21_02277] | -
Glycerol kinase | ATP + Glycerol → ADP + Glycerol 3-phosphate + H+ | cytosol | 2.7.1.30 | glpK [B21_03760] | -
Glycerol-3-phosphatase | Glycerol 3-phosphate + H2O → Glycerol + Phosphate | cytosol | 3.1.3.2, 3.1.3.21 | ybiV [B21_00806] | -
Aldehyde dehydrogenase (phenylacetaldehyde, NAD) | H2O + NAD+ + Phenylacetaldehyde ⇌ 2 H+ + NADH + Phenylacetic acid | cytosol | 1.2.1.5, 1.2.1.39 | feaB [B21_01370] | -
Aldehyde dehydrogenase (propanal, NADP) | H2O + NADP+ + Propanal → 2 H+ + NADPH + Propionate (n-C3:0) | cytosol | - | aldB [B21_03394] | -
Aldehyde dehydrogenase (butanal, NAD) | Butanal + H2O + NAD+ → Butyrate (n-C4:0) + 2 H+ + NADH | cytosol | - | - | -
Acetyl-CoA:butyrate-CoA transferase | Acetyl-CoA + Butyrate (n-C4:0) → Acetate + Butanoyl-CoA | cytosol | 2.8.3.8 | atoD [B21_02107] and atoA [B21_02108] | -
Allose kinase | D-Allose + ATP → ADP + D-Allose 6-phosphate + H+ | cytosol | 2.7.1.55 | alsK [B21_03916] | -
Allose 6-phosphate isomerase | D-Allose 6-phosphate ⇌ Allulose 6-phosphate | cytosol | 5.3.1.6 | rpiB [B21_03922] | -
Allulose 6-phosphate epimerase | Allulose 6-phosphate ⇌ D-Fructose 6-phosphate | cytosol | 5.1.3.- | alsE [B21_03917] | -
D-fructose 6-phosphate phosphatase | D-Fructose 6-phosphate + H2O → D-Fructose + Phosphate | cytosol | - | ybiV [B21_00806] | -
Hexokinase (D-fructose:ATP) | ATP + D-Fructose → ADP + D-Fructose 6-phosphate + H+ | cytosol | 2.7.1.1, 2.7.1.4 | mak [B21_00347] | -
Mannitol-1-phosphate 5-dehydrogenase | D-Mannitol 1-phosphate + NAD+ ⇌ D-Fructose 6-phosphate + H+ + NADH | cytosol | 1.1.1.17 | mtlD [B21_03406] | -
Mannose-6-phosphate isomerase | D-Mannose 6-phosphate ⇌ D-Fructose 6-phosphate | cytosol | 5.3.1.8 | manA [B21_01572] | -
Sorbitol-6-phosphate dehydrogenase | NAD+ + D-Sorbitol 6-phosphate ⇌ D-Fructose 6-phosphate + H+ + NADH | cytosol | 1.1.1.140 | srlD [B21_02520] | -
Xylose isomerase | D-Glucose ⇌ D-Fructose | cytosol | 5.3.1.5 | xylA [B21_03368] | -
Allantoate amidohydrolase | Allantoate + 2 H2O + 2 H+ → CO2 + 2 Ammonium + (-)-Ureidoglycolate | cytosol | 3.5.3.9 | allC [B21_00471] | -
Ureidoglycolate dehydrogenase | NAD+ + (-)-Ureidoglycolate → H+ + NADH + Oxalureate | cytosol | 1.1.1.154, 1.1.1.350 | allD [B21_00472] | -
Altronate hydrolase | D-Altronate → 2-Dehydro-3-deoxy-D-gluconate + H2O | cytosol | 4.2.1.7 | uxaA [B21_02911] | -
2-dehydro-3-deoxygluconokinase | 2-Dehydro-3-deoxy-D-gluconate + ATP → 2-Dehydro-3-deoxy-D-gluconate 6-phosphate + ADP + H+ | cytosol | 2.7.1.45, 2.7.1.178 | kdgK [B21_03327] | -
L-arabinose isomerase | L-Arabinose ⇌ L-Ribulose | cytosol | 5.3.1.4, 5.3.1.5 | araA [B21_00063] | -
L-ribulokinase (L-ribulose) | ATP + L-Ribulose → ADP + H+ + L-Ribulose 5-phosphate | cytosol | 2.7.1.16 | araB [B21_00064] | -
L-ribulose-phosphate 4-epimerase | L-Ribulose 5-phosphate ⇌ D-Xylulose 5-phosphate | cytosol | 5.1.3.4 | ulaF [B21_04027] or sgbE [B21_03386] or araD [B21_00062] | -
L-ascorbate 6-phosphate lactonase | L-ascorbate-6-phosphate + H2O → 3-keto-L-gulonate-6-phosphate + H+ | cytosol | 3.1.1.- | ulaG [B21_04021] | -
3-keto-L-gulonate 6-phosphate decarboxylase | 3-keto-L-gulonate-6-phosphate + H+ → CO2 + L-Xylulose 5-phosphate | cytosol | 4.1.1.85 | ulaD [B21_04025] or sgbH [B21_03384] | -
L-xylulose 5-phosphate 3-epimerase | L-Xylulose 5-phosphate → L-Ribulose 5-phosphate | cytosol | 5.-.-.-, 5.1.3.22 | ulaE [B21_04026] | -
Glucuronate isomerase (D-glucuronate) | D-Glucuronate ⇌ D-Fructuronate | cytosol | 5.3.1.12 | uxaC [B21_02912] | -
Mannonate oxidoreductase | D-Mannonate + NAD+ ⇌ D-Fructuronate + H+ + NADH | cytosol | 1.1.1.57 | uxuB [B21_04154] | -
Glucuronate isomerase (D-galacturonate) | D-Galacturonate ⇌ D-Tagaturonate | cytosol | 5.3.1.12 | uxaC [B21_02912] | -
Tagaturonate reductase | D-Altronate + NAD+ ⇌ H+ + NADH + D-Tagaturonate | cytosol | 1.1.1.58 | uxaB [B21_01489] | -
D-mannonate hydrolyase | D-Mannonate → 2-Dehydro-3-deoxy-D-gluconate + H2O | cytosol | 4.2.1.8 | uxuA [B21_04153] | -
Alpha-amylase | 1,4-alpha-D-glucan → Maltohexaose | cytosol | - | yedL | -
Amylomaltase (maltohexaose) | Maltose + Maltohexaose → D-Glucose + Maltoheptaose | cytosol | 2.4.1.25 | malQ [B21_03220] | -
D-glucose O-acetyltransferase | Acetyl-CoA + D-Glucose ⇌ 6-Acetyl-D-glucose + CoA | cytosol | 2.3.1.79 | maa [B21_00415] | -
Maltodextrin glucosidase (maltoheptaose) | H2O + Maltoheptaose → D-Glucose + Maltohexaose | cytosol | 3.2.1.20 | malZ [B21_00355] | -
Maltodextrin glucosidase (maltohexaose) | H2O + Maltohexaose → D-Glucose + Maltopentaose | cytosol | 3.2.1.20 | malZ [B21_00355] | -
Amylomaltase (maltopentaose) | Maltose + Maltopentaose → D-Glucose + Maltohexaose | cytosol | 2.4.1.25 | malQ [B21_03220] | -
Maltodextrin phosphorylase (maltohexaose) | Maltohexaose + Phosphate ⇌ D-Glucose 1-phosphate + Maltopentaose | cytosol | 2.4.1.1 | malP [B21_03221] | -
Maltodextrin phosphorylase (maltopentaose) | Maltopentaose + Phosphate ⇌ D-Glucose 1-phosphate + Maltotetraose | cytosol | 2.4.1.1 | malP [B21_03221] | -
Maltodextrin phosphorylase (maltoheptaose) | Maltoheptaose + Phosphate ⇌ D-Glucose 1-phosphate + Maltohexaose | cytosol | 2.4.1.1 | malP [B21_03221] | -
Phosphoglucomutase | D-Glucose 1-phosphate ⇌ D-Glucose 6-phosphate | cytosol | 5.4.2.2, 5.4.2.8, 5.4.2.5 | yqaB [B21_02510] or pgm [B21_00636] | -
Fructoselysine phosphate deglycase | Fructoselysine Phosphate + H2O ⇌ D-Glucose 6-phosphate + L-Lysine | cytosol | - | frlB [B21_03174] | -
Alpha,alpha-trehalose-phosphate synthase (UDP-forming) | D-Glucose 6-phosphate + UDPglucose → H+ + Alpha,alpha'-Trehalose 6-phosphate + UDP | cytosol | 2.4.1.15 | otsA [B21_01854] | -
Trehalose-6-phosphate hydrolase | H2O + Alpha,alpha'-Trehalose 6-phosphate → D-Glucose 6-phosphate + D-Glucose | cytosol | 3.2.1.93, 3.2.1.122 | treC [B21_04071] | -
Trehalose-phosphatase | H2O + Alpha,alpha'-Trehalose 6-phosphate → Phosphate + Trehalose | cytosol | 3.1.3.12 | otsB [B21_01855] | -
Alpha,alpha-trehalase | H2O + Trehalose → 2 D-Glucose | cytosol | 3.2.1.28 | treF [B21_03320] | -
Amylomaltase (maltotetraose) | Maltose + Maltotetraose → D-Glucose + Maltopentaose | cytosol | 2.4.1.25 | malQ [B21_03220] | -
Maltodextrin glucosidase (maltopentaose) | H2O + Maltopentaose → D-Glucose + Maltotetraose | cytosol | 3.2.1.20, 3.2.1.74 | malZ [B21_00355] | -
Maltodextrin glucosidase (maltotetraose) | H2O + Maltotetraose → D-Glucose + Maltotriose | cytosol | - | malZ [B21_00355] | -
Amylomaltase (maltotriose) | Maltose + Maltotriose → D-Glucose + Maltotetraose | cytosol | 2.4.1.25 | malQ [B21_03220] | -
Maltodextrin glucosidase (maltotriose) | H2O + Maltotriose → D-Glucose + Maltose | cytosol | 3.2.1.20 | malZ [B21_00355] | -
Maltose O-acetyltransferase | Acetyl-CoA + Maltose ⇌ Acetyl-maltose + CoA | cytosol | 2.3.1.79 | maa [B21_00415] | -
Alpha-amylase (periplasm) | 1,4-alpha-D-glucan → Maltohexaose | periplasm | - | malS [B21_03374] | -
Arbutin 6-phosphate glucohydrolase | Arbutin 6-phosphate + H2O → D-Glucose 6-phosphate + Hydroquinone | cytosol | 3.2.1.86 | bglA [B21_02696] | -
Acetyl-CoA:acetoacetyl-CoA transferase | Acetoacetate + Acetyl-CoA → Acetoacetyl-CoA + Acetate | cytosol | 2.8.3.9, 2.8.3.8 | atoD [B21_02107] and atoA [B21_02108] | -
N-acetylmuramate 6-phosphate hydrolase | N-acetylmuramate 6-phosphate + H2O → N-Acetyl-D-glucosamine 6-phosphate + D-Lactate | cytosol | 4.2.1.126 | murQ [B21_02289] | -
N-acetylmannosamine 6-phosphate epimerase | N-Acetyl-D-mannosamine 6-phosphate ⇌ N-Acetyl-D-glucosamine 6-phosphate | cytosol | 5.1.3.9 | nanE [B21_03034] | -
N-acetylglucosamine-6-phosphate deacetylase | N-Acetyl-D-glucosamine 6-phosphate + H2O → Acetate + D-Glucosamine 6-phosphate | cytosol | 3.5.1.25 | nagA [B21_00625] | -
Glucosamine-6-phosphate deaminase | D-Glucosamine 6-phosphate + H2O → D-Fructose 6-phosphate + Ammonium | cytosol | 3.5.99.6 | nagB [B21_00626] | -
N-Acetylneuraminate lyase | N-Acetylneuraminate → N-Acetyl-D-mannosamine + Pyruvate | cytosol | 4.1.3.3 | nanA [B21_03036] | -
N-acetyl-D-mannosamine kinase | N-Acetyl-D-mannosamine + ATP → N-Acetyl-D-mannosamine 6-phosphate + ADP + H+ | cytosol | 2.7.1.60 | nanK [B21_03033] | -
Cinnamate dioxygenase | Trans-Cinnamate + H+ + NADH + O2 → Cis-3-(3-carboxyethenyl)-3,5-cyclohexadiene-1,2-diol + NAD+ | cytosol | 1.14.12.19 | hcaE [B21_02394] and hcaF [B21_02395] and hcaC [B21_02396] and hcaD [B21_02398] | -
2,3-dihydroxycinnamate dehydrogenase | Cis-3-(3-carboxyethenyl)-3,5-cyclohexadiene-1,2-diol + NAD+ → 2,3-dihydroxicinnamic acid + H+ + NADH | cytosol | 1.3.1.87 | hcaB [B21_02397] | -
Adenosine hydrolase | Adenosine + H2O → Adenine + D-Ribose | cytosol | 3.2.2.8, 3.2.2.7, 3.2.2.1 | rihC [B21_00033] | -
Ribokinase | ATP + D-Ribose → ADP + H+ + Alpha-D-Ribose 5-phosphate | cytosol | 2.7.1.15 | rbsK [B21_03583] | -
Phosphopentomutase | Alpha-D-Ribose 1-phosphate ⇌ Alpha-D-Ribose 5-phosphate | cytosol | 5.4.2.7, 5.4.2.2 | yhfW [B21_03184] or deoB [B21_04225] | -
Ribose 5-phosphate phosphatase | H2O + Alpha-D-Ribose 5-phosphate → Phosphate + D-Ribose | cytosol | - | ybiV [B21_00806] | -
Cytidine hydrolase | Cytidine + H2O → Cytosine + D-Ribose | cytosol | 3.2.2.3, 3.2.2.8 | rihB [B21_02050] or rihA [B21_00606] or rihC [B21_00033] | -
2,3-diaminopropionate amonnia lyase | 2,3-diaminopropionate + H2O → 2 Ammonium + Pyruvate | cytosol | 4.3.1.15 | ygeX [B21_02666] | -
Dihydropteridine reductase | 6,7-Dihydropteridine + 3 H+ + NADPH → NADP+ + 5,6,7,8-tetrahydropteridine | cytosol | 1.5.1.34 | nfsB [B21_00528] | - Closed in the default model.
Dihydropteridine reductase (NADH) | 6,7-Dihydropteridine + 3 H+ + NADH → NAD+ + 5,6,7,8-tetrahydropteridine | cytosol | 1.5.1.34 | nfsB [B21_00528] | - Closed in the default model.
2,5-diketo-D-gluconate reductase | 2,5-diketo-D-gluconate + H+ + NADPH → 2-Dehydro-L-gulonate + NADP+ | cytosol | - | dkgB [B21_00205] or dkgA [B21_02835] | -
2-Dehydro-L-gulonate reductase to gluconate (NADH) | 2-Dehydro-L-gulonate + H+ + NADH → D-Gluconate + NAD+ | cytosol | - | ghrB [B21_03354] | -
5-dehydro-D-gluconate reductase | 5-Dehydro-D-gluconate + H+ + NADPH ⇌ D-Gluconate + NADP+ | cytosol | 1.1.1.69 | idnO [B21_04096] | -
Gluconokinase | ATP + D-Gluconate → 6-Phospho-D-gluconate + ADP + H+ | cytosol | 2.7.1.12 | idnK [B21_04098] or gntK [B21_03241] | -
2-Dehydro-L-gulonate reductase to gluconate (NADPH) | 2-Dehydro-L-gulonate + H+ + NADPH → D-Gluconate + NADP+ | cytosol | - | ghrB [B21_03354] | -
2-dehydro-L-gulonate reductase (NADH) | 2-Dehydro-L-gulonate + H+ + NADH → L-Idonate + NAD+ | cytosol | - | ghrB [B21_03354] | -
L-idonate 5-dehydrogenase | 5-Dehydro-D-gluconate + H+ + NADH ⇌ L-Idonate + NAD+ | cytosol | 1.1.1.264, 1.1.1.366 | idnD [B21_04097] | -
2-dehydro-L-gulonate reductase (NADPH) | 2-Dehydro-L-gulonate + H+ + NADPH → L-Idonate + NADP+ | cytosol | - | ghrB [B21_03354] | -
2,5-diketo-D-gluconate reductase (NADH) | 2,5-diketo-D-gluconate + H+ + NADH → 5-Dehydro-D-gluconate + NAD+ | cytosol | - | ghrB [B21_03354] | -
L-indonate 5-dehydrogenase (NADP) | 5-Dehydro-D-gluconate + H+ + NADPH → L-Idonate + NADP+ | cytosol | 1.1.1.264 | idnD [B21_04097] | -
2,5-diketo-D-gluconate reductase (NADPH) | 2,5-diketo-D-gluconate + H+ + NADPH → 5-Dehydro-D-gluconate + NADP+ | cytosol | 1.1.1.215 | ghrB [B21_03354] | -
Diacetylchitobiose-6-phosphate hydrolase | Diacetylchitobiose-6-phosphate + H2O → N-Acetyl-D-glucosamine 6-phosphate + N-Acetyl-D-glucosamine | cytosol | - | chbF [B21_01691] | -
2,3 dioxo-L-gulonate reductase | 2,3-Dioxo-L-gulonate + H+ + NADH → 3-Dehydro-L-gulonate + NAD+ | cytosol | 1.1.1.130 | yiaK [B21_03378] | -
3-keto-L-gulonate kinase | 3-Dehydro-L-gulonate + ATP → 3-keto-L-gulonate-6-phosphate + ADP + H+ | cytosol | 2.7.1.53 | lyxK [B21_03383] | -
D(-)-tartrate dehydratase | D-tartrate → H2O + Oxaloacetate | cytosol | 4.2.1.81 | fumA [B21_01571] | -
L-fucose isomerase | L-Fucose ⇌ L-fuculose | cytosol | 5.3.1.3 | fucI [B21_02614] | -
L-fuculokinase | ATP + L-fuculose → ADP + L-Fuculose 1-phosphate + H+ | cytosol | 2.7.1.51 | fucK [B21_02615] | -
Glycerol-2-phosphate phosphatase | Glycerol 2-phosphate + H2O → Glycerol + Phosphate | cytosol | 3.1.3.19 | suhB [B21_02389] | -
Glycerol 2-phosphate phosphatase (periplasmic) | Glycerol 2-phosphate + H2O → Glycerol + Phosphate | periplasm | 3.1.3.19 | aphA [B21_03887] | -
Fructose-1-phosphate kinase | ATP + D-Fructose 1-phosphate → ADP + D-Fructose 1,6-bisphosphate + H+ | cytosol | 2.7.1.56 | fruK [B21_02056] | -
Fructoselysine 3-epimerase | Psicoselysine ⇌ Fructoselysine | cytosol | - | frlC [B21_03175] | -
Fructoselysine Kinase | ATP + Fructoselysine → ADP + Fructoselysine Phosphate + H+ | cytosol | - | frlD [B21_03176] | -
Galactarate dehydratase | D-Galactarate → 5-Dehydro-4-deoxy-D-glucarate + H2O | cytosol | 4.2.1.42 | garD [B21_02944] | -
5-dehydro-4-deoxyglucarate aldolase | 5-Dehydro-4-deoxy-D-glucarate → 2-Hydroxy-3-oxopropanoate + Pyruvate | cytosol | 4.1.2.20 | garL [B21_02942] | -
Hydroxypyruvate isomerase | Hydroxypyruvate ⇌ 2-Hydroxy-3-oxopropanoate | cytosol | 5.3.1.22 | hyi [B21_00463] | -
Tartronate semialdehyde reductase | 2-Hydroxy-3-oxopropanoate + H+ + NADH ⇌ (R)-Glycerate + NAD+ | cytosol | 1.1.1.60 | glxR [B21_00464] or garR [B21_02941] | -
L-galactonate oxidoreductase | L-Galactonate + NAD+ → H+ + NADH + D-Tagaturonate | cytosol | 1.1.1. | yjjN [B21_04201] | -
Galactonate dehydratase | D-Galactonate → 2-Dehydro-3-deoxy-D-galactonate + H2O | cytosol | 4.2.1.140, 4.2.1.6 | dgoD [B21_03519] | -
2-dehydro-3-deoxygalactonokinase | 2-Dehydro-3-deoxy-D-galactonate + ATP → 2-Dehydro-3-deoxy-D-galactonate 6-phosphate + ADP + H+ | cytosol | 2.7.1.58, 2.7.1.178 | dgoK [B21_03521] | -
A-galactosidase (melibiose) | H2O + Melibiose → D-Galactose + D-Glucose | cytosol | 3.2.1.22 | melA [B21_03951] | -
Galactokinase | ATP + D-Galactose ⇌ ADP + Alpha-D-Galactose 1-phosphate + H+ | cytosol | 2.7.1.6 | wcaK [B21_01940] | -
Galactitol-1-phosphate dehydrogenase | Galactitol 1-phosphate + NAD+ ⇌ H+ + NADH + D-Tagatose 6-phosphate | cytosol | 1.1.1.251 | gatD [B21_01983] | -
Phosphofructokinase | ATP + D-Tagatose 6-phosphate → ADP + H+ + D-Tagatose 1,6-biphosphate | cytosol | 2.7.1.11, 2.7.1.144, 2.7.1.56 | pfkA [B21_03750] | -
Glucarate dehydratase | D-Glucarate → 5-Dehydro-4-deoxy-D-glucarate + H2O | cytosol | 4.2.1.40 | gudX [B21_02595] or gudD [B21_02594] | -
Hydroxypyruvate reductase (NADH) | H+ + Hydroxypyruvate + NADH → (R)-Glycerate + NAD+ | cytosol | 1.1.1.26, 1.1.1.29, 1.1.1.81 | ghrA [B21_01037] or ghrB [B21_03354] | -
Hydroxypyruvate reductase (NADPH) | H+ + Hydroxypyruvate + NADPH → (R)-Glycerate + NADP+ | cytosol | 1.1.1.79, 1.1.1.81 | ghrA [B21_01037] or ghrB [B21_03354] | -
Acetyl-CoA:hexanoate-CoA transferase | Acetyl-CoA + Hexanoate (n-C6:0) → Acetate + Hexanoyl-CoA (n-C6:0CoA) | cytosol | 2.8.3.8 | atoD [B21_02107] and atoA [B21_02108] | -
B-galactosidase | H2O + Lactose → D-Galactose + D-Glucose | cytosol | 3.2.1.23, 3.2.1.108 | lacZ [B21_00302] | -
B-galactosidase | H2O + Lactose → D-Galactose + D-Glucose | periplasm | 3.2.1.23, 3.2.1.108 | bglX [B21_02020] | -
Lyxose isomerase | L-Lyxose → L-Xylulose | cytosol | 5.3.1.- | rhaA [B21_03738] | -
L-xylulokinase | ATP + L-Xylulose → ADP + H+ + L-Xylulose 5-phosphate | cytosol | 2.7.1.53 | araB [B21_00064] or lyxK [B21_03383] | -
Malate decarboxylating oxidoreductase (decarboxylating) | D-Malate + NAD+ → CO2 + NADH + Pyruvate | cytosol | 1.1.1.83 | yeaU [B21_01758] | -
2-O-alpha-mannosyl-6-phosphate-D-glycerate hydrolase | H2O + 2(alpha-D-Mannosyl-6-phosphate)-D-glycerate → (R)-Glycerate + D-Mannose 6-phosphate | cytosol | 3.2.1.170 | mngB [B21_00680] | -
Mannose 6-phosphate phosphatase | H2O + D-Mannose 6-phosphate → D-Mannose + Phosphate | cytosol | - | ybiV [B21_00806] | -
Hexokinase (D-mannose:ATP) | ATP + D-Mannose → ADP + H+ + D-Mannose 6-phosphate | cytosol | 2.7.1.1, 2.7.1.7 | - | -
Phosphomannomutase | D-Mannose 1-phosphate ⇌ D-Mannose 6-phosphate | cytosol | 5.4.2.8 | cpsG [B21_01943] | -
2-Oxobutanoate formate lyase | 2-Oxobutanoate + CoA → Formate + Propanoyl-CoA | cytosol | 2.3.1.54 | ((pflA [B21_00913] and pflB [B21_00914]) and yfiD [B21_02437]) or (pflA [B21_00913] and pflB [B21_00914]) or (pflA [B21_00913] and tdcE [B21_02932]) | -
Formyl-CoA Transferase | Formyl-CoA(4-) + Oxalate ⇌ Formate + Oxalyl-CoA | cytosol | 2.8.3.16 | frc [B21_02245] | -
Oxalyl-CoA decarboxylase | H+ + Oxalyl-CoA → CO2 + Formyl-CoA(4-) | cytosol | 4.1.1.8 | oxc [B21_02244] | -
Phosphoglycolate phosphatase | 2-Phosphoglycolate + H2O → Glycolate + Phosphate | cytosol | 3.1.3.18 | gph [B21_03189] | -
Glycolate oxidase | Glycolate + Ubiquinone-8 → Glyoxylate + Ubiquinol-8 | cytosol | - | glcD [B21_02798] and glcF [B21_02796] and glcE [B21_02797] | -
Glycolate oxidase | Glycolate + Menaquinone 8 → Glyoxylate + Menaquinol 8 | cytosol | - | glcD [B21_02798] and glcF [B21_02796] and glcE [B21_02797] | -
Glycolate oxidase | 2-Demethylmenaquinone 8 + Glycolate → 2-Demethylmenaquinol 8 + Glyoxylate | cytosol | - | glcD [B21_02798] and glcF [B21_02796] and glcE [B21_02797] | -
Phytase (periplasm) | 6 H2O + Myo-Inositol hexakisphosphate → Myo-Inositol + 6 Phosphate | periplasm | - | appA [B21_00990] | -
Phosphopentomutase 2 (deoxyribose) | 2-Deoxy-D-ribose 1-phosphate ⇌ 2-Deoxy-D-ribose 5-phosphate | cytosol | 5.4.2.7 | deoB [B21_04225] | -
Deoxyribose-phosphate aldolase | 2-Deoxy-D-ribose 5-phosphate → Acetaldehyde + Glyceraldehyde 3-phosphate | cytosol | 4.1.2.4 | deoC [B21_04223] | -
Phenylpropanoate Dioxygenase | H+ + NADH + O2 + Phenylpropanoate → Cis-3-(3-carboxyethyl)-3,5-cyclohexadiene-1,2-diol + NAD+ | cytosol | 1.14.12.19 | hcaE [B21_02394] and hcaF [B21_02395] and hcaC [B21_02396] and hcaD [B21_02398] | -
2,3-dihydroxyphenylpropionate dehydrogenase | Cis-3-(3-carboxyethyl)-3,5-cyclohexadiene-1,2-diol + NAD+ → 3-(2,3-Dihydroxyphenyl)propanoate + H+ + NADH | cytosol | 1.3.1.87 | hcaB [B21_02397] | -
L(+)-tartrate dehydratase | L-tartrate → H2O + Oxaloacetate | cytosol | 4.2.1.32 | ttdA [B21_02881] and ttdB [B21_02882] | -
Taurine dioxygenase | 2-Oxoglutarate + O2 + Taurine → Aminoacetaldehyde + CO2 + H+ + Sulfite + Succinate | cytosol | 1.14.11.17 | tauD [B21_00322] | -
Alpha,alpha-trehalase (periplasm) | H2O + Trehalose → 2 D-Glucose | periplasm | 3.2.1.28 | treA [B21_01182] | -
UDPgalactose pyrophosphohydrolase | H2O + UDPgalactose → Alpha-D-Galactose 1-phosphate + 2 H+ + UMP | periplasm | 3.6.1.45 | ushA [B21_00436] | -
D-galactose 1-phosphatase | Alpha-D-Galactose 1-phosphate + H2O → D-Galactose + Phosphate | periplasm | 3.1.3.94 | agp [B21_01012] | -
UDPglucose pyrophosphohydrolase | H2O + UDPglucose → D-Glucose 1-phosphate + 2 H+ + UMP | periplasm | 3.6.1.8, 3.6.1.45, 3.6.1.9 | ushA [B21_00436] | -
UDP-N-acetyl-D-galactosamine pyrophosphohydrolase (periplasm) | H2O + UDP-N-acetyl-D-galactosamine → N-Acetyl-D-galactosamine 1-phosphate + 2 H+ + UMP | periplasm | 3.6.1.45 | ushA [B21_00436] | -
N-acetyl-D-galactosamine 1-phosphatase (periplasm) | N-Acetyl-D-galactosamine 1-phosphate + H2O → N-Acetyl-D-galactosamine + Phosphate | periplasm | 3.1.3.10 | - | -
UDP-D-glucuronate pyrophosphohydrolase (periplasm) | H2O + UDP-D-glucuronate → D-Glucuronate 1-phosphate + 2 H+ + UMP | periplasm | - | ushA [B21_00436] | -
Glucuronate 1-phosphate phosphatase (periplasm) | D-Glucuronate 1-phosphate + H2O → D-Glucuronate + Phosphate | periplasm | - | - | -
UDP-N-acetyl-D-glucosamine pyrophosphohydrolase (periplasm) | H2O + UDP-N-acetyl-D-glucosamine → N-Acetyl-D-glucosamine 1-phosphate + 2 H+ + UMP | periplasm | 3.6.1.45 | ushA [B21_00436] | -
N-acetyl-D-glucosamine 1-phosphatase (periplasm) | N-Acetyl-D-glucosamine 1-phosphate + H2O → N-Acetyl-D-glucosamine + Phosphate | periplasm | 3.1.3.10 | - | -
Xylose isomerase | D-Xylose ⇌ D-Xylulose | cytosol | 5.3.1.5 | xylA [B21_03368] | -
Xylulokinase | ATP + D-Xylulose → ADP + H+ + D-Xylulose 5-phosphate | cytosol | 2.7.1.17 | araB [B21_00064] or xylB [B21_03367] | -
Uridine hydrolase | H2O + Uridine → D-Ribose + Uracil | cytosol | 3.2.2.3 | rihB [B21_02050] or rihA [B21_00606] or rihC [B21_00033] | -
Ribose 1-phosphokinase | ATP + Alpha-D-Ribose 1-phosphate → ADP + H+ + D-Ribose 1,5-bisphosphate | cytosol | - | - | -
Ribose-1,5-bisphosphokinase | ATP + D-Ribose 1,5-bisphosphate → ADP + 5-Phospho-alpha-D-ribose 1-diphosphate | cytosol | 2.7.4.23 | phnN [B21_03926] | -
2hh24dd hydratase | 2-Hydroxyhepta-2-4-dienedioate + H2O → 2,4-Dihydroxyhept-2-enedioate | cytosol | - | ybl224 [B21_04192] | -
2hh24dd hydratase | 2-Hydroxyhepta-2-4-dienedioate + H2O ⇌ 2,4-Dihydroxyhept-2-enedioate | cytosol | - | ybl224 [B21_04192] | -
D Tagatose 1 phosphate kinase | ATP + D-Tagatose-1-phosphate → ADP + H+ + D-Tagatose 1,6-biphosphate | cytosol | - | pfkB [B21_01680] | -
Ribose 5-phosphate phosphatase | H2O + Alpha-D-Ribose 5-phosphate → Phosphate + D-Ribose | periplasm | - | aphA [B21_03887] | -
Chitobiose-6-phosphate hydrolase | Chitobiose-6-phosphate + H2O → N-Acetyl-D-glucosamine 6-phosphate + N-Acetyl-D-glucosamine | cytosol | - | chbF [B21_01691] | - Closed in the default model.
L-rhamnose isomerase | L-Rhamnose ⇌ L-Rhamnulose | cytosol | 5.3.1.14 | rhaA [B21_03738] | -
Rhamnulokinase | ATP + L-Rhamnulose → ADP + H+ + L-Rhamnulose 1-phosphate | cytosol | 2.7.1.5 | rhaB [B21_03739] | -
L-fucose isomerase | D Arabinose ⇌ D-Ribulose | cytosol | 5.3.1.3 | fucI [B21_02614] | -
D-ribulokinase (D-ribulose) | ATP + D-Ribulose → ADP + H+ + D-Ribulose 5-phosphate | cytosol | 2.7.1.16, 2.7.1.47 | ybl118 [B21_02610] | -
Arabinose-5-phosphate isomerase | D-Ribulose 5-phosphate ⇌ D-Arabinose 5-phosphate | cytosol | 5.3.1.13 | kdsD [B21_03013] or gutQ [B21_02523] | -
Galactosamine-6-phosphate isomerase | N Acetyl D galactosamine 6 phosphate → D-Tagatose 6-phosphate | cytosol | - | agaI [B21_02959] | -
Aldose-1-epimerase | Beta D-Galactose → D-Galactose | periplasm | 5.1.3.3 | zitB [B21_00694] | -
Gamma-glutamyl-gamma aminobutyric acid dehydrogenase | Gamma-glutamyl-gamma-butyraldehyde + H2O + NADP+ ⇌ Gamma-glutamyl-gamma aminobutyric acid + 2 H+ + NADPH | cytosol | 1.2.1.- | puuC [B21_01288] | -
Gamma-glutamyl-gamma-aminobutyric acid hydrolase | Gamma-glutamyl-gamma aminobutyric acid + H2O → 4-Aminobutanoate + L-Glutamate | cytosol | 3.5.1.94 | puuD [B21_01286] | -
Gamma glutamyl putrescine synthase | ATP + L-Glutamate + Putrescine → ADP + Gamma-glutamyl-putrescine + H+ + Phosphate | cytosol | 6.3.1.11 | puuA [B21_01285] | -
Gamma glutamyl putrescine oxidase | Gamma-glutamyl-putrescine + H2O + O2 → Gamma-glutamyl-gamma-butyraldehyde + Hydrogen peroxide + Ammonium | cytosol | - | puuB [B21_01289] | -

Genes: mhpA, lyxK, frmA, feaB, puuC, aldB, alsK, rpiB, allC, alsE, uxaA, malQ, nanE, nanK, araA, ulaG, atoD, atoA, uxaC, malZ, malP, scpB, scpA, mak, ybiV, uxuA, mhpC, idnO, kdsD, gutQ, ghrB, yedL, malS, bglA, acs, murQ, nanA, hcaE, hcaF, hcaC, hcaD, rihC, rihB, rihA, hcaB, ygeX, nfsB, dkgB, dkgA, chbF, dgoK, yiaK, kdgK, dgoA, dhaK, dhaL, dhaM, ptsH, ptsI, deoC, nagA, mhpB, fumA, fucI, fucK, ygbL, fucA, frlD, suhB, aphA, gpsA, frc, nagB, fruK, frlB, agp, frlC, garD, yjjN, dgoD, wcaK, melA, gatD, puuD, puuB, puuA, maa, gldA, garL, gudX, gudD, mhpE, hyi, ghrA, glcD, glcF, glcE, ulaD, sgbH, idnD, lacZ, bglX, glpK, aldA, fucO, rhaA, mtlD, yeaU, manA, uxuB, mngB, prpD, prpB, prpC, idnK, gntK, acnB, pflA, pflB, yfiD, tdcE, mhpD, oxc, gph, yqaB, pgm, appA, pfkA, yhfW, deoB, cpsG, tdcD, scpC, pta, srlD, uxaB, ttdA, ttdB, tauD, kbaZ, kbaY, gatZ, gatY, treC, otsB, otsA, treF, treA, glxR, garR, ushA, xylA, araB, xylB, allD, ulaE, phnN, ybl224, pfkB, rbsK, ulaF, sgbE, araD, rhaB, rhaD, ybl118, agaI, zitB

Subsystem: Alternate Carbon Metabolism